One subsystem of Swainston2016 - Reconstruction of human metabolic network (Recon 2.2) (BioModels MODEL1603150001), a genome-scale metabolic model of Homo sapiens: 35 reactions and 28 genes.

1. Cytosine deaminase, EC 3.5.4.1
   H2O + H+ + cytosine => ammonium + uracil  (cytoplasm)
   Note: JLR. Part of a famous suicide gene combination with 5-fluorocytosine

2. dihydrouracil dehydrogenase (NADP), EC 1.3.1.2
   NADP(3-) + 5,6-dihydrouracil <=> H+ + NADPH(4-) + uracil  (cytoplasm)
   Genes: DPYD
   Evidence: PMID 1512248, 8221682
   Note: _01-26-05 IT based on Lu et al., JBC,1992,24,17102-17109

3. dihydrothymin dehydrogenase (NADP), EC 1.3.1.2
   NADP(3-) + 5,6-dihydrothymine <=> H+ + NADPH(4-) + thymine  (cytoplasm)
   Genes: DPYD
   Evidence: PMID 1512248, 8221682
   Note: _01-26-05 IT based on Lu et al., JBC,1992,24,17102-17109

4. thymidine phosphorylase, EC 2.4.2.4
   phosphate + thymidine <=> 2-deoxy-D-ribofuranose 1-phosphate(2-) + thymine  (cytoplasm)
   Genes: TYMP
   Evidence: PMID 7028324, 718961, 9693094

5. 2-deoxy-D-ribose 1-phosphate phosphorylase, EC 3.1.3.10
   H2O + 2-deoxy-D-ribofuranose 1-phosphate(2-) => phosphate + 2-deoxy-D-ribose  (cytoplasm)
   Evidence: PMID 9693094

6. 5,6-Dihydrothymine:NAD+ oxidoreductase Pyrimidine metabolism EC:1.3.1.1
   H+ + NADH(2-) + thymine => NAD(1-) + 5,6-dihydrothymine  (cytoplasm)
   Evidence: PMID 1260500, 8615641

7. dihydropyrimidinase (dihydrothymine), EC 3.5.2.2
   H2O + 5,6-dihydrothymine => H+ + 3-ureidoisobutyric acid  (cytoplasm)
   Genes: DPYS
   Note: Also acts on dihydrothymine and hydantoin. Found not specific evidence in PubMed, but Dihydropyrimidinase is supposed to be in cytosol and catalyze this reaction. Old information

8. beta-ureidopropionase (D-3-amino-isobutanoate forming), EC 3.5.1.6
   H2O + 2 H+ + 3-ureidoisobutyric acid => ammonium + CO2 + (R)-3-aminoisobutyric acid  (cytoplasm)
   Genes: UPB1
   Evidence: PMID 11508704, 5773299

9. 5,6-Dihydrouracil:NAD+ oxidoreductase Pyrimidine metabolism EC:1.3.1.1
   NAD(1-) + 5,6-dihydrouracil => H+ + NADH(2-) + uracil  (cytoplasm)
   Evidence: PMID 1260500

10. pyrimidine-nucleoside phosphorylase (uracil), EC 2.4.2.2
   phosphate + uridine <=> uracil + alpha-D-ribose 1-phosphate(2-)  (cytoplasm)
   Genes: UPP1 or UPP2
   Evidence: PMID 11278417, 12084455, 12849978, 7488099
   Note: JLR- added reversible form of PYNP2

11. D-3-Amino-isobutanoate:pyruvate aminotransferase, mitochondrial, EC 2.6.1.40
   pyruvate + (R)-3-aminoisobutyric acid <=> 2-methyl-3-oxopropanoate + L-alanine  (mitochondrion)
   Genes: AGXT2
   Evidence: PMID 5773299

12. (R)-3-Amino-2-methylpropanoate:2-oxoglutarate aminotransferase EC:2.6.1.22
   2-oxoglutarate(2-) + (R)-3-aminoisobutyric acid <=> 2-methyl-3-oxopropanoate + L-glutamate(1-)  (mitochondrion)
   Genes: ABAT
   Evidence: PMID 5773299

13. dihydropyrimidinase (5,6-dihydrouracil), EC 3.5.2.2
   H2O + 5,6-dihydrouracil => H+ + N-carbamoyl-beta-alaninate  (cytoplasm)
   Genes: DPYS or DPYSL2 or DPYSL3
   Evidence: PMID 8973361

14. b-ureidopropionase, EC 3.5.1.6
   H2O + 2 H+ + N-carbamoyl-beta-alaninate => ammonium + CO2 + beta-alanine  (cytoplasm)
   Genes: UPB1
   Evidence: PMID 10542323, 12450676

15. 5-nucleotidase (UMP), EC 3.1.3.5
   H2O + UMP(2-) => phosphate + uridine  (cytoplasm)
   Genes: NT5C3A
   Evidence: PMID 11795870
   Note: Wide specificity for 5'-nucleotides Also see EC 3.1.3.31

16. 5-nucleotidase (UMP), lysosome, EC 3.1.3.5
   H2O + UMP(2-) => phosphate + uridine  (lysosome)
   Genes: ACP2 or ACP5 or ACP3 or ACP6
   Note: Wide specificity for 5'-nucleotides Also see EC 3.1.3.31 IT

17. 5-nucleotidase (dCMP), lysosomal, EC 3.1.3.5
   H2O + dCMP(2-) => phosphate + 2'-deoxycytidine  (lysosome)
   Genes: ACP2 or ACP5 or ACP3 or ACP6
   Note: Wide specificity for 5'-nucleotides Also see EC 3.1.3.31 IT

18. 5-nucleotidase (CMP), EC 3.1.3.5
   H2O + CMP(2-) => phosphate + cytidine  (cytoplasm)
   Genes: NT5C or NT5C1B or NT5C3A or NT5E or NT5C2
   Evidence: PMID 11795870
   Note: Wide specificity for 5'-nucleotides Also see EC 3.1.3.31

19. cytidine deaminase, EC 3.5.4.5
   H2O + H+ + cytidine => ammonium + uridine  (cytoplasm)
   Genes: CDA or AICDA
   Evidence: PMID 14744791, 15087440, 7923172, 8001985, 8422236

20. 5-nucleotidase (CMP), lysosome, EC 3.1.3.5
   H2O + CMP(2-) => phosphate + cytidine  (lysosome)
   Genes: ACP2 or ACP5 or ACP3 or ACP6
   Note: Wide specificity for 5'-nucleotides Also see EC 3.1.3.31 IT

21. 5-nucleotidase (dTMP), EC 3.1.3.5
   H2O + dTMP(2-) => phosphate + thymidine  (cytoplasm)
   Genes: NT5C or NT5C1B or NT5C3A or NT5E or NT5C2
   Evidence: PMID 4291247
   Note: Wide specificity for 5'-nucleotides Also see EC 3.1.3.31. Not clear whether it is cytosolic but enzymes in this metabolism often are

22. 5-nucleotidase (dTMP), lysosomal, EC 3.1.3.5
   H2O + dTMP(2-) => phosphate + thymidine  (lysosome)
   Genes: ACP2 or ACP5 or ACP3 or ACP6
   Note: Wide specificity for 5'-nucleotides Also see EC 3.1.3.31 IT

23. CTP diphosphohydrolase Pyrimidine metabolism EC:3.6.1.5
   H2O + CTP(4-) <=> H+ + phosphate + CDP(3-)  (extracellular space)
   Genes: ENTPD8 or ENTPD1 or ENTPD3
   Evidence: PMID 15652174, 16752921, 17095758

24. CDP diphosphohydrolase Pyrimidine metabolism EC:3.6.1.5
   H2O + CDP(3-) <=> H+ + phosphate + CMP(2-)  (extracellular space)
   Genes: ENTPD8 or ENTPD1 or ENTPD3
   Evidence: PMID 15652174, 16752921, 17095758

25. Uridine triphosphate pyrophosphohydrolase Pyrimidine metabolism EC:3.6.1.19
   H2O + UTP(4-) => H+ + UMP(2-) + diphosphate(3-)  (extracellular space)
   Genes: ITPA
   Evidence: PMID 15652174, 16752921, 17095758

26. 2-Deoxyguanosine 5-triphosphate pyrophosphohydrolase Purine metabolism EC:3.6.1.19
   H2O + dGTP <=> H+ + dGMP(2-) + diphosphate(3-)  (extracellular space)
   Genes: ITPA
   Evidence: PMID 15652174, 16752921, 17095758

27. 5,6-Dihydrothymine:NAD+ oxidoreductase Pyrimidine metabolism EC:1.3.1.1
   H+ + NADH(2-) + thymine => NAD(1-) + 5,6-dihydrothymine  (mitochondrion)
   Evidence: PMID 1260500, 8615641

28. dTTP nucleotidohydrolase Pyrimidine metabolism EC:3.6.1.39
   H2O + dTTP(4-) <=> H+ + phosphate + dTDP(3-)  (extracellular space)
   Genes: ENTPD8 or ENTPD1 or ENTPD3
   Evidence: PMID 1320895, 6097526, 6297538

29. dTDP diphosphohydrolase Pyrimidine metabolism EC:3.6.1.5
   H2O + dTDP(3-) <=> H+ + phosphate + dTMP(2-)  (extracellular space)
   Genes: ENTPD8 or ENTPD1 or ENTPD3
   Evidence: PMID 15652174, 16752921, 17095758

30. dUTP diphosphatase, EC 3.6.1.-, 3.6.1.23, 3.6.1.9
   H2O + dUTP => H+ + diphosphate(3-) + dUMP(2-)  (cytoplasm)

31. 5-nucleotidase (dUMP), EC 3.1.3.5
   H2O + dUMP(2-) => phosphate + 2'-deoxyuridine  (cytoplasm)
   Genes: NT5C or NT5C3A
   Evidence: PMID 10899995
   Note: Wide specificity for 5'-nucleotides Also see EC 3.1.3.31

32. dCMP deaminase, EC 3.5.4.12
   H2O + H+ + dCMP(2-) => ammonium + dUMP(2-)  (cytoplasm)
   Genes: DCTD
   Evidence: PMID 7642519, 7685356

33. deoxycytidine deaminase, EC 3.5.4.14
   H2O + H+ + 2'-deoxycytidine => ammonium + 2'-deoxyuridine  (cytoplasm)
   Genes: CDA or AICDA
   Evidence: PMID 14744791, 15087440, 7923172, 8001985, 8422236

34. 5-nucleotidase (dCMP), EC 3.1.3.5
   H2O + dCMP(2-) => phosphate + 2'-deoxycytidine  (cytoplasm)
   Genes: NT5C or NT5C1B or NT5C3A or GUCA1A or NT5E
   Evidence: PMID 11133996
   Note: Wide specificity for 5'-nucleotides Also see EC 3.1.3.31

35. ATP:deoxycitidine 5-phosphotransferase Pyrimidine metabolism EC:2.7.1.74
   ATP(4-) + 2'-deoxycytidine => ADP(3-) + H+ + dCMP(2-)  (cytoplasm)
   Genes: DCK
   Evidence: PMID 12036920, 1657002, 213049, 8399394, 9342341, 9593124

Subsystem: Pyrimidine catabolism